Relations of Homo sapiens GCH1 in PhosphoSitePlus, through Pathway Commons

GCH1 has its phosphorylation controlled by CSNK2A1 [PMID 17704208, 19926872].